Automatic matches of the figure's words to Homo sapiens gene names (unchecked): ICAM1, IL6, CCL2, CXCL10, EGFR, RHOA, ACVR1

Caption: Fibrinogen-related cellular receptors and signaling molecules in the CNS. Fibrinogen plays a critical role in neuroinflammation, neurodegeneration, and myelin damage by binding to receptors on various cells within the nervous system. The interactions with astrocytes, neurons, microglia, OLs, and Schwann cells trigger downstream signaling pathways that worsen neuroinflammatory processes, oxidative stress, and cellular demise. Specifically, when fibrinogen binds to astrocytes, it activates the Smad pathway. This activation leads to the release of inflammatory factors and suppression of neurite growth. Similarly, binding to neurons activates the EGFR, inhibiting neurite growth, and triggers the NF-κB pathway, upregulating the levels of CCL2 and IL6, which result in neuronal death. During its conversion to fibrin, fibrinogen exposes the γ377–395 epitope. This epitope binds to the CD11b/CD18 integrin receptor on microglia, promoting the release of ROS and NO, triggering the signaling cascade of the Akt, RhoA, and PI3K pathways, and increasing the levels of CCL2 and CXCL10. Activation of these signaling molecules exacerbates neuroinflammation and demyelination. Furthermore, fibrinogen’s interaction with OLs increases phosphorylation of the BMP signal transducers Smad1/5, impeding myelin regeneration. Its interaction with Schwann cells, on the other hand, stimulates the ERK pathway, also impeding myelin regeneration. P-Smad, phosphorylated mad homolog; P-EGFR, phosphorylated epidermal growth factor receptor; P-Akt, phosphorylated serine/threonine-protein kinase; The integrin receptors: αvβ3, αvβ8; ACVR1, activin A receptor type 1; NF-κB, nuclear factor-κB.
Paper: Cellular mechanisms of fibrin (ogen): insight from neurodegenerative diseases. Tingting Wen, et al. Front Neurosci. 2023;17:1197094. PMC10390316, F1
Pathway figure: Cellular mechanisms of fibrin (ogen): insight from neurodegenerative diseases
